ARID3B (AT-rich interaction domain 3B)
Homo sapiens, CollecTRI

Content: signed transcription factor to target gene interactions collected from curated and text-mined resources

Targets with no sign in the literature, counted as activated by default (6):
- EZH2 (enhancer of zeste 2 polycomb repressive complex 2 subunit): ExTRI; PMID 24137001
- MAPK8 (mitogen-activated protein kinase 8): ExTRI; PMID 19620725
- MAPK9 (mitogen-activated protein kinase 9): ExTRI; PMID 19620725
- RNH1 (ribonuclease/angiogenin inhibitor 1): ExTRI; PMID 24137001
- TBP (TATA-box binding protein): ExTRI; PMID 19620725
- TENT4A (terminal nucleotidyltransferase 4A): ExTRI; PMID 20226026
